SynGO synapse annotation of Slc16a7
GO-CAM causal activity model. Organism: Rattus norvegicus.
Rationale: Figure 1 Legend: -Literal: "Localization of MCT2 and GluR2/3 subunits at Schaffer collateral/commissural fibre synapses in rat CA1 stratum radiatum by immunogold labeling. (A--D) Electron micrographs showing double labeling for MCT2 (small gold particles) and GluR2/3 subunits (large gold particles). Note the specific localization of MCT2 and GluR2/3 subunits in a restricted portion of the synaptic membrane at synapses (open white arrowheads) between Schaffer collateral/commissural fibre terminals (scct) and dendritic spines (s) corresponding to the postsynaptic density area, as well as in vesicular organelles (open arrowheads) within spines. Scale bars: 100 nm." - Based on the known transmembrane topology of the protein, the "integral component of ... membrane" term was chosen.. Experimental description: Fig. 2 legend: -Literal: "Localization of MCT2 and GluR2/3 subunits at Schaffer collateral/commissural fibre synapses in rat CA1 stratum radiatum by immunogold labeling."

Annotated activities:
1. activity of Slc16a7 [electron microscopy, immunodetection assay: PMID 15749979]
   occurs in: postsynaptic density membrane (part of glutamatergic synapse (part of hippocampal formation)) [PMID 15749979]

Gene products: Slc16a7